MNXR158420: Methylsterol Monooxygenase

Reaction: 4'-Carboxy-4'-Methyl-5'-Cholesta-8-En-3'-Ol + NADP(+) + H2O = 4'-Formyl-4'-Methyl-5'-Cholesta-8-En-3'-Ol + O2 + NADPH
Not balanced or not checked.

The same reaction in each source database:
- BiGG HMR_1545 (Methylsterol Monooxygenase): H2O H2O + Nicotinamide adenine dinucleotide phosphate + 4'-Carboxy-4'-Methyl-5'-Cholesta-8-En-3'-Ol = H+ + Nicotinamide adenine dinucleotide phosphate - reduced + O2 O2 + 4'-Formyl-4'-Methyl-5'-Cholesta-8-En-3'-Ol
